Curated chemical-gene interactions, Comparative Toxicogenomics Database
Organism: Xenopus tropicalis

The compound results in increased activity of protein:
- TRPA1 (PMID 22791718)

Compound: carvacrol (MeSH C073316)
